Phenylephrine Action Pathway (SMP0125242)

Organism: Homo sapiens
Category: Metabolite Pathway / Drug Action

Proteins
Myosin light chain kinase, smooth muscle (MYLK, Q15746); Inositol 1,4,5-trisphosphate receptor type 1 (ITPR1, Q14643); Protein kinase C alpha type (PRKCA, P17252); Serine/threonine-protein phosphatase PP1-beta catalytic subunit (PPP1CB, P62140); Alpha-1A adrenergic receptor (ADRA1A, P35348); Actin, cytoplasmic 1 (ACTB, P60709); Myosin light chain 3 (MYL3, P08590); 1-phosphatidylinositol 4,5-bisphosphate phosphodiesterase beta-1 (PLCB1, Q9NQ66); Calmodulin-1 (CALM1, P0DP23); Calmodulin; Kinase

Genes in the diagram
PPP1R14A

Compounds and other labels in the diagram
Calcium; diacylglycerol; Inhibition; Inositol 1,4,5-trisphosphate; Magnesium; Manganese; Phenylephrine; Phosphatidylinositol 4,5-bisphosphate; Protein

References
PMID 29126136, PMID 3417683, PMID 3357795, PMID 2789520, PMID 10198165, PMID 8575746, PMID 9160829, PMID 6385987, PMID 7925473, PMID 12508121, PMID 11118617, PMID 10760467, PMID 9628581, PMID 7945203, PMID 7852357, PMID 7500840, PMID 8396931, PMID 8024574, PMID 8183249, PMID 6322116, PMID 2994062